AKT1 (Homo sapiens): relations recorded in PhosphoSitePlus

AKT1 changes the state of BAD [PMID 9346240, 9381178, 9580112, 9636168, 9651683, 10082559 and 121 more]; BAX [PMID 15642728, 16679323, 17525161, 17911107, 20664932, 34587475 and 2 more]; BRAF [PMID 10869359, 11293329, 14688280, 17192257, 18220336, 18451171 and 16 more]; CASP9 [PMID 9812896, 16985072, 18840507, 21655183, 25063029, 25094029 and 1 more]; CHUK [PMID 10485710, 12048203, 15483224, 15538382, 18515365, 18794113 and 6 more]; CREBBP [PMID 14612449, 22349818, 23434580]; CTNNB1 [PMID 16476742, 17287208, 18220336, 18573912, 18578522, 19276368 and 65 more]; EP300 [PMID 11116148, 14612449, 16024795, 16926151, 17623675, 23275565 and 2 more]; EZH2 [PMID 16224021, 23255093, 26517694, 33593912, 34230470, 34489572 and 5 more]; FLNA [PMID 10775444, 12198493, 15024089, 15228085, 16442073, 18088087 and 55 more]; FOXO1 [PMID 10102273, 10358075, 10358076, 11030146, 11237865, 11311120 and 96 more]; FOXO3 [PMID 10102273, 10358075, 10910908, 10995739, 11154281, 11875118 and 90 more]; FOXO4 [PMID 10102273, 10217147, 10358075, 11313479, 11896584, 12857750 and 26 more]; GSK3B [PMID 7980435, 8524413, 8985174, 9478990, 9582355, 9712142 and 361 more]; MTOR [PMID 1614535, 10499523, 10567225, 10843732, 10910062, 11352916 and 154 more]; NOS3 [PMID 10376602, 10376603, 10671564, 10908731, 11029403, 11044445 and 113 more]; PTK2 [PMID 10075725, 10640419, 11054866, 14990993, 16094411, 21266360 and 3 more]; RAC1 [PMID 7627555, 9808620, 9860979, 10617634, 10727406, 11257116 and 45 more]; RAF1 [PMID 8321321, 8349614, 8637718, 9091312, 9933647, 10576742 and 62 more]; RARG [PMID 7791761, 10938135, 11467847, 16093479, 16613989, 17088940 and 2 more]; RPS6 [PMID 10748124, 11940578, 12193593, 12438239, 12909616, 14998784 and 187 more]; SP1 [PMID 22718198, 26385185]; TSC2 [PMID 12150915, 12172553, 12271141, 12438239, 12582162, 12820960 and 71 more]; VIM [PMID 11423904, 11895474, 14762106, 16140754, 16674116, 17024653 and 40 more]; YWHAZ [PMID 11956222, 12042314, 12861023, 12919677, 16376338, 18559254 and 6 more].
AKT1 controls phosphorylation of ACAP1 [PMID 16256741, 27251275, 32541877]; ACIN1 [PMID 17287340, 18559500, 19592491, 20068231]; ACLY [PMID 15302935, 17924679, 18088087, 18452278, 18669648, 18691976 and 49 more]; ACOT4 [PMID 33148467]; ADAR [PMID 31095429]; ADARB1 [PMID 21712546, 31095429]; ADRB2 [PMID 9461522, 11146000, 11809767, 12391272, 16280323, 21868357 and 5 more]; AGAP2 [PMID 19176382, 21460185]; AKT1S1 [PMID 11352916, 12524439, 12820960, 12869586, 14973226, 17130464 and 87 more]; ALYREF [PMID 18562279, 20068230, 20686112, 32645325]; AR [PMID 11156376, 11404460, 14555644, 14645548, 17470458, 18332867 and 11 more]; ARFIP2 [PMID 15809304, 23312004, 24719451, 27251275]; ARHGAP19 [PMID 18669648, 20736484, 21712546, 22115753, 22496350, 22617229 and 10 more]; ARHGAP22 [PMID 21969604, 22617229, 23312004, 23911959, 24719451, 24782546 and 1 more]; ATG4B [PMID 27251275, 29165041, 33607258]; ATXN1 [PMID 12741986, 12757707, 15757972, 15824120, 17540008, 20037628 and 18 more]; AURKB [PMID 21712546, 34301793]; BABAM1 [PMID 19651622, 19690332, 20071362, 20393185, 20562096, 20736484 and 21 more]; BAD [PMID 9346240, 9381178, 9580112, 9636168, 9651683, 10082559 and 118 more]; BAX [PMID 15642728, 16679323, 17525161, 17911107, 34587475, 35250564 and 1 more]; BCL10 [PMID 16280327, 20466000, 21700900]; BCL2L11 [PMID 16282323, 23312004, 23911959, 30923040]; BCL3 [PMID 21712546, 22424773, 23186163, 23312004, 23911959, 24275569 and 5 more]; BECN1 [PMID 23112296, 26994142, 34077419, 36271983]; BMI1 [PMID 23092893, 23312004].
AKT1 controls phosphorylation of BRAF [PMID 10869359, 11293329, 14688280, 17192257, 18220336, 18451171 and 16 more]; BRCA1 [PMID 10542266, 17428466, 18452278, 20068231, 20085797, 20736484 and 8 more]; BTK [PMID 23754751]; CABLES1 [PMID 18220336, 18691976, 19276368, 19369195, 20071362, 20097925 and 12 more]; CARD11 [PMID 19706536, 24548923, 25245034, 27251275, 35230873]; CARHSP1 [PMID 15302935, 15910284, 16083285, 16674116, 16964243, 18088087 and 46 more]; CASP9 [PMID 9812896, 18840507, 25063029, 34705620]; CASTOR1 [PMID 33594058, 37083230]; CBX3 [PMID 24522204]; CBY1 [PMID 18573912, 20363803, 21983960, 22424773, 22496350, 22617229 and 10 more]; CCDC88A [PMID 16139227, 21659604, 21954290, 22424773, 22617229, 23186163 and 10 more]; CCNF [PMID 28954236, 29021214]; CCT2 [PMID 18212344, 19332537, 20068231, 20166139, 20736484, 21406692 and 6 more]; CDCA7 [PMID 23166294, 23186163, 23312004, 23749302, 32645325]; CDK2 [PMID 18354084]; CDKN1A [PMID 10753973, 11231573, 11463845, 11756412, 11779850, 12244303 and 15 more]; CDKN1B [PMID 10831586, 11231573, 11726503, 11889117, 12042314, 12093740 and 67 more]; CDKN1C [PMID 12925736, 21712546, 23421998]; CELF1 [PMID 18570922, 22617229, 23312004, 23749302, 24151077, 24275569 and 2 more]; CFLAR [PMID 19339247]; CHEK1 [PMID 12062056, 15107605, 15296723, 15710331, 17418864, 18669648 and 27 more]; CHUK [PMID 10485710, 12048203, 15483224, 15538382, 18515365, 18794113 and 5 more]; CLK2 [PMID 20682768]; COPS6 [PMID 23095642, 23421998, 26318036]; CREB1 [PMID 2052361, 2573431, 7551568, 7608156, 7798217, 7876182 and 131 more].
AKT1 controls phosphorylation of CREBBP [PMID 22349818, 23434580]; CSNK2A1 [PMID 24297901, 27251275]; CTNNB1 [PMID 16476742, 17287208, 18220336, 18578522, 19276368, 19413330 and 64 more]; CYCS [PMID 32781572]; CYTH2 [PMID 24303080]; DBNL [PMID 16964243, 17287340, 18669648, 19362540, 19413330, 19664994 and 45 more]; DEPDC5 [PMID 21712546, 23312004, 25850435, 27251275, 31548394, 32645325]; DIABLO [PMID 24038446, 27251275]; DLC1 [PMID 27251275, 29114068]; DNM1L [PMID 17494752, 17924679, 18088087, 18187866, 18234856, 18669648 and 114 more]; DNMT1 [PMID 18452278, 18669648, 18707149, 19690332, 20363803, 21151116 and 16 more]; DOCK6 [PMID 23462102, 24719451, 27251275]; EDC3 [PMID 17494752, 18220336, 19276368, 19690332, 20051463, 20068231 and 19 more]; EGFR [PMID 21487020]; ELAVL1 [PMID 17317627, 21745814, 23186163, 24865968, 32929216, 36968077]; EMSY [PMID 15302935, 18669648, 19413330, 19664995, 19690332, 19691289 and 27 more]; EP300 [PMID 11116148, 16024795, 16926151, 17623675, 23275565, 30991141 and 1 more]; EPHA2 [PMID 17192257, 18578522, 18691976, 19369195, 19415658, 19573808 and 46 more]; EPRS1 [PMID 19413330, 19647514, 21220307, 23071094, 27595231, 28178239 and 2 more]; ESR1 [PMID 7838153, 9337862, 9528769, 10949034, 11108261, 11139588 and 52 more]; EYA1 [PMID 24954506]; EZH2 [PMID 16224021, 26517694, 33593912, 34230470, 34489572, 34943970 and 4 more]; FAF1 [PMID 19651622, 19664994, 19690332, 20068231, 20363803, 20736484 and 15 more]; FANCA [PMID 11855836]; FBXO31 [PMID 20393185, 29343641].
AKT1 controls phosphorylation of FBXW7 [PMID 21147854, 21620836]; FLCN [PMID 18669648, 19276368, 19413330, 19651622, 19664994, 20068231 and 28 more]; FLII [PMID 17081983, 19293151, 19651622, 20068231, 20363803, 20562096 and 14 more]; FLNA [PMID 10775444, 12198493, 15024089, 15228085, 16442073, 18088087 and 55 more]; FLNC [PMID 15461588, 16674116, 17494752, 18212344, 18578522, 18707149 and 38 more]; FOXA2 [PMID 14500912, 23416070]; FOXG1 [PMID 17435750]; FOXO1 [PMID 10102273, 10358075, 10358076, 11030146, 11237865, 11311120 and 94 more]; FOXO3 [PMID 10102273, 10358075, 10910908, 10995739, 11154281, 11875118 and 88 more]; FOXO4 [PMID 10102273, 10217147, 10358075, 11313479, 11896584, 12857750 and 25 more]; GAB2 [PMID 11782427, 19172738]; GATA1 [PMID 16107690, 18394555, 20101202, 26680303, 35580337]; GATA2 [PMID 15837948, 35172146]; GJA1 [PMID 21983960, 22617229, 23828237, 24213533, 24563481, 24719451 and 4 more]; GSK3A [PMID 8524413, 9478990, 10385529, 10716737, 11035810, 11085518 and 99 more]; GSK3B [PMID 7980435, 8524413, 8985174, 9478990, 9582355, 9712142 and 357 more]; H2BC11 [PMID 23749302, 23882029, 24522204, 24719451, 25814448, 25884760]; H2BC18 [PMID 22617229, 23186163, 23312004, 23749302, 23836654, 23882029 and 4 more]; H2BC3 [PMID 8985174, 20647423, 23749302, 23882029, 24719451, 25814448 and 2 more]; H3C1 [PMID 19363025, 20860994, 22158034, 23186163, 24719451, 25553095 and 3 more]; H3C10 [PMID 19363025, 20860994, 22158034, 23186163, 24719451, 25553095 and 3 more]; H3C11 [PMID 19363025, 20860994, 22158034, 23186163, 24719451, 25553095 and 3 more]; H3C12 [PMID 19363025, 20860994, 22158034, 23186163, 24719451, 25553095 and 3 more]; H3C13 [PMID 20860994, 23186163, 24522204, 24719451, 25814448]; H3C14 [PMID 20860994, 23186163, 24522204, 24719451, 25814448].
AKT1 controls phosphorylation of H3C15 [PMID 20860994, 23186163, 24522204, 24719451, 25814448]; H3C2 [PMID 19363025, 20860994, 22158034, 23186163, 24719451, 25553095 and 3 more]; H3C3 [PMID 19363025, 20860994, 22158034, 23186163, 24719451, 25553095 and 3 more]; H3C4 [PMID 19363025, 20860994, 22158034, 23186163, 24719451, 25553095 and 3 more]; H3C6 [PMID 19363025, 20860994, 22158034, 23186163, 24719451, 25553095 and 3 more]; H3C7 [PMID 19363025, 20860994, 22158034, 23186163, 24719451, 25553095 and 3 more]; H3C8 [PMID 19363025, 20860994, 22158034, 23186163, 24719451, 25553095 and 3 more]; HES5 [PMID 32055024]; HJURP [PMID 17256767, 18691976, 20068231, 20815410, 21712546, 21983960 and 13 more]; HK2 [PMID 29985480, 31435020, 35668135]; HMOX1 [PMID 15581622, 27251275]; HNRNPA1 [PMID 8451194, 18562319, 21406692, 21454539, 21983960, 22115753 and 4 more]; HSF1 [PMID 11447121, 12659875, 15760475, 18220336, 19276368, 19690332 and 57 more]; HSPA1A [PMID 16964243, 18691976, 19764811, 20068231, 20097925, 21406692 and 6 more]; HSPB1 [PMID 1332886, 1730670, 10383393, 11383510, 11912188, 12096113 and 118 more]; HTRA2 [PMID 17311912]; HTT [PMID 12062094, 14725621, 15843398, 16452687, 16782707, 16964243 and 28 more]; ILF3 [PMID 18097023, 20870937]; INVS [PMID 27220846]; IRAK1 [PMID 11976320]; IRS1 [PMID 17360977, 17640984, 19651622, 20363803, 20594869, 21712546 and 10 more]; ITCH [PMID 22424773, 30517763]; ITGB3 [PMID 10896934, 17052767, 18578522, 25850435]; IWS1 [PMID 18707149, 19664995, 20071362, 20166139, 20736484, 21406692 and 15 more]; KAT6A [PMID 23431171].
AKT1 controls phosphorylation of KDM5A [PMID 25159151, 27292631]; KHSRP [PMID 17177604, 19198587, 19690332, 23186163, 23749302, 23911959 and 3 more]; KMT2D [PMID 30943409]; KRT19 [PMID 10212274, 16083285, 16554440, 20736484, 21406692, 21983960 and 10 more]; KRT8 [PMID 9054461, 9524113, 10623656, 15368451, 16343483, 16554440 and 23 more]; LARP6 [PMID 16674116, 19413330, 19651622, 20071362, 20363803, 21712546 and 10 more]; LMNA [PMID 7925482, 16674116, 17494752, 17924679, 18669648, 18707149 and 38 more]; LONP1 [PMID 31406245]; LTB4R2 [PMID 22044535, 23928309]; MAP2K4 [PMID 11707464, 15911620, 16000309, 17276500, 19369195, 21983960 and 7 more]; MAP3K11 [PMID 12458207, 20145118, 25204656, 26152725, 33875576]; MAP3K5 [PMID 11154276, 12697749, 14500571, 15242986, 15558056, 15782121 and 10 more]; MAP3K8 [PMID 12138205, 27251275, 38354227]; MAPKAP1 [PMID 20736484, 23684622, 24719451, 26235620]; MASTL [PMID 32123010]; MAZ [PMID 26902421]; MDM2 [PMID 11504915, 11715018, 11850850, 11923280, 11960368, 11983168 and 57 more]; MDM4 [PMID 15788536, 16163388, 16227609, 16511560, 16511572, 16943424 and 18 more]; METTL1 [PMID 15861136, 19276368, 21712546, 21983960, 22424773, 22496350 and 14 more]; MITF [PMID 21712546, 23312004, 25159151, 25850435, 27702651]; MST1R [PMID 12919677, 14505491, 20736484, 23312004]; MTOR [PMID 1614535, 10499523, 10567225, 10910062, 11940578, 12036952 and 138 more]; MVD [PMID 17287340, 18669648, 20166139, 20736484, 21712546, 21983960 and 13 more]; MXD1 [PMID 18451027, 19526459]; NCF1 [PMID 8089108, 8626435, 10559253, 12056906, 12734380, 16375898 and 17 more].
AKT1 controls phosphorylation of NCL [PMID 21998300, 25173817]; NCOR1 [PMID 18220336, 21983960, 23186163, 23749302, 23911959, 23940660 and 2 more]; NDRG2 [PMID 15461589, 18077418, 18510355, 18669648, 19413330, 19651622 and 31 more]; NF2 [PMID 11703924, 11719502, 11782491, 14724586, 14981079, 15378014 and 50 more]; NGEF [PMID 24275569, 34711817]; NHEJ1 [PMID 25661488]; NHERF1 [PMID 25492869, 26862730]; NIBAN1 [PMID 18669648, 19362540, 19651622, 20058876, 20068231, 20071362 and 12 more]; NLRP3 [PMID 28465465, 32929041]; NOS3 [PMID 10376602, 10376603, 10671564, 10908731, 11029403, 11044445 and 113 more]; NPM1 [PMID 21983960, 25071014, 25159151]; NQO1 [PMID 31358653, 36096178]; NR3C1 [PMID 18669648, 21712546, 21930780, 22424773, 23312004, 23911959 and 10 more]; NR4A1 [PMID 11274386, 16434970, 18669648, 21712546, 22322096, 25581517 and 2 more]; NSD2 [PMID 19690332, 21712546, 23186163, 23749302, 24719451, 27251275 and 1 more]; NUAK1 [PMID 12409306, 15060171, 16488889, 19927127]; PACS2 [PMID 23852728]; PALLD [PMID 16674116, 17081983, 18669648, 19651622, 20068231, 20071362 and 17 more]; PANK2 [PMID 18212344, 18220336, 18669648, 18691976, 19276368, 19413330 and 41 more]; PANK4 [PMID 20736484, 23312004, 23749302, 24667141, 24719451, 24782546 and 4 more]; PARK7 [PMID 32858971]; PCGF2 [PMID 33664452]; PCK1 [PMID 30193097, 32322062, 33842305]; PDCD4 [PMID 16357133, 16964243, 17053147, 17081983, 17287340, 18187866 and 46 more]; PDK1 [PMID 19835603, 21406692, 27505672].
AKT1 controls phosphorylation of PEA15 [PMID 12808093, 17081983, 17227770, 17287340, 17700518, 18187866 and 64 more]; PFKFB2 [PMID 12853467, 17924679, 18220336, 18669648, 18715874, 19276368 and 41 more]; PFKFB3 [PMID 9836440, 12065600, 15896703, 16115917, 18669648, 19276368 and 32 more]; PHB1 [PMID 22410782, 25575814, 25719244, 32665357]; PHB2 [PMID 20833797, 21689744, 23312004, 24522204, 24719451]; PHF20 [PMID 22334668, 22975685]; PIK3R6 [PMID 25753393]; PIKFYVE [PMID 15546921, 18669648, 18691976, 19232516, 19369195, 19664994 and 31 more]; PIP5K1C [PMID 26149501, 27780861]; PKM [PMID 16964243, 17287340, 18088087, 18187866, 18212344, 18578522 and 63 more]; PLCG1 [PMID 1370476, 16525023, 19651622, 20068231, 20736484, 21406692 and 16 more]; PLD2 [PMID 18006275]; PPAT [PMID 30964683]; PPP1CA [PMID 12202491, 14633703, 16387841, 16785988, 17202132, 17283141 and 37 more]; PRKAA1 [PMID 16083285, 18088087, 18669648, 18691976, 19369195, 19376078 and 22 more]; PTK2 [PMID 23264741, 24275569]; PTPN1 [PMID 10480872, 11579209, 18691976, 20615878, 22115753, 22617229 and 15 more]; PYGO2 [PMID 26170450]; RAB3IP [PMID 20736484, 23749302, 27251275, 36797475]; RAC1 [PMID 10617634, 16831194, 17088251, 19574224, 23512198, 35544764]; RAF1 [PMID 8321321, 8349614, 8637718, 9091312, 9933647, 10576742 and 62 more]; RALGAPA2 [PMID 16490346, 20736484, 22115753, 22580611, 23186163, 23312004 and 8 more]; RANBP3 [PMID 17525332, 18280241, 18669648, 19276368, 19351860, 19413330 and 15 more]; RARA [PMID 16417524]; RARG [PMID 28125680, 31740618].
AKT1 controls phosphorylation of RBM8A [PMID 16100109, 17081983, 20068231, 21406692, 24522204, 25349214]; RGCC [PMID 19162005]; RICTOR [PMID 19720745, 19935711, 19995915, 20501647, 20736484, 20832730 and 11 more]; RNF11 [PMID 16123141]; RPL13 [PMID 18669648, 18691976, 19369195, 20068231, 20097925, 20736484 and 12 more]; RPL7A [PMID 24522204]; RPS3 [PMID 20605787, 24522204]; RPS3A [PMID 23749302, 24522204, 27281782]; RPS6 [PMID 10748124, 11940578, 12193593, 12438239, 12909616, 14998784 and 186 more]; RPS6KA3 [PMID 19369195, 33574926, 36566564]; RUNX2 [PMID 12231506, 19264160, 19801668, 21965325, 22617229, 23312004 and 9 more]; S1PR1 [PMID 11583630, 25588843]; SCYL1 [PMID 24769208]; SH3BP4 [PMID 17494752, 18669648, 19276368, 19351860, 19651622, 19664995 and 21 more]; SH3RF1 [PMID 17535800, 19651622, 20068231, 20363803, 20393185, 21712546 and 8 more]; SIK1 [PMID 14976552, 19369195, 20071362, 24048523, 25850435, 27184836 and 4 more]; SIRT6 [PMID 21552520, 23186163, 23836654, 24163442, 25074979, 27251275 and 2 more]; SKI [PMID 19875456]; SKP2 [PMID 18239684, 19276368, 20663873, 21712546, 22424773, 22617229 and 7 more]; SLC7A11 [PMID 17081983, 18691976, 19369195, 19651622, 20071362, 20363803 and 16 more]; SLC9A1 [PMID 10400637, 16475831, 18088087, 18578522, 18669648, 18757828 and 37 more]; SMAD3 [PMID 9380693, 10197981, 15241418, 15520018, 16156666, 19914168 and 9 more]; SOX2 [PMID 30894683]; SP1 [PMID 22718198]; SRPK2 [PMID 16964243, 18691976, 19592491, 20071362, 24275569, 25159151 and 2 more].
AKT1 controls phosphorylation of SRSF3 [PMID 17081983, 19194518, 19651622, 20164059, 20363803, 21406692 and 8 more]; SSB [PMID 20736484, 21983960, 23312004, 24719451, 25520193, 27251275 and 1 more]; SSH1 [PMID 25100728]; STK3 [PMID 19276368, 20086174, 20231902, 23186163, 23749302, 24719451 and 2 more]; STK4 [PMID 11805089, 17726016, 18328708, 19369195, 19940129, 20028971 and 19 more]; SUMO1 [PMID 25867063, 27251275]; SYTL1 [PMID 15998322]; TAL1 [PMID 15930267, 19406989]; TARBP2 [PMID 20097925, 23312004, 23749302, 24719451, 27251275, 27407113]; TBC1D1 [PMID 17995453, 20736484, 22617229, 23325788, 23749302, 24247980 and 5 more]; TBC1D4 [PMID 11994271, 12637568, 15616009, 15919790, 16083285, 16880201 and 74 more]; TBC1D7 [PMID 30143532]; TENT2 [PMID 21712546, 24719451, 27251275, 31057087, 34288801]; TERF1 [PMID 19160102, 33690611]; TERT [PMID 10224060, 15843522, 22366458, 22902867, 25999477]; TFEB [PMID 19690332, 20068231, 21712546, 22617229, 23186163, 23312004 and 5 more]; TIAM1 [PMID 19369195, 19664994, 19690332, 20058876, 20363803, 20393185 and 17 more]; TIFA [PMID 26389808, 27965388, 28069801, 28514661, 28877472, 29581234 and 3 more]; TKT [PMID 24981175, 31534226]; TMIGD2 [PMID 19690332, 27838321, 28920928, 31341021, 32978258]; TOPBP1 [PMID 17913746, 19477925, 24081328, 33556369]; TP53RK [PMID 17712528, 28412249, 29904102]; TSC2 [PMID 12150915, 12172553, 12271141, 12438239, 12582162, 12820960 and 71 more]; TTC3 [PMID 20059950, 23749302, 27251275]; TWIST1 [PMID 20400976, 26759241, 32179550].
AKT1 controls phosphorylation of UBE2I [PMID 21406692, 25867063]; UBE2S [PMID 27593939]; UPF1 [PMID 24719451, 35675814]; USP10 [PMID 34983926]; USP14 [PMID 23186163, 26523394]; USP33 [PMID 36658650]; USP35 [PMID 18669648, 21983960, 23186163, 23312004, 23749302, 23911959 and 4 more]; USP4 [PMID 22424773, 22706160, 24719451]; VCP [PMID 16027165, 16551632, 19335618, 19369195, 20097925, 23312004 and 4 more]; VDAC2 [PMID 24522204]; VIM [PMID 11895474, 14762106, 16140754, 16674116, 17024653, 17287340 and 39 more]; WEE1 [PMID 15150265, 15964826, 21389100, 21659604, 26683224, 29042482 and 4 more]; WNK1 [PMID 14611643, 16081417, 20068231, 20736484, 22119528, 23882029 and 4 more]; WT1 [PMID 27251275, 29040381, 33184107]; XIAP [PMID 14645242, 17537996, 23749209, 26314849, 28977846, 30867140 and 3 more]; YAP1 [PMID 12535517, 16674116, 18565851, 18640976, 18669648, 19141641 and 175 more]; YBX1 [PMID 15806160, 17704806, 18452278, 18669648, 19036157, 19415658 and 40 more]; YWHAZ [PMID 11956222, 12042314, 12861023, 16376338, 18559254, 19451227 and 5 more]; ZBTB33 [PMID 35851744]; ZFP36L1 [PMID 12198173, 15538381, 17030608, 18326031, 21406692, 22424773 and 10 more]; ZNF322 [PMID 17924679, 24719451, 27251275, 28581525, 31399647]; ZRANB1 [PMID 29748601]; ZYX [PMID 17287340, 17572661, 18452278, 19362540, 20068231, 20166139 and 4 more].
AKT1 has its phosphorylation controlled by AXL [PMID 8978681, 9228007, 9445477, 9690513, 9722592, 10377409 and 1344 more]; CDK1 [PMID 8978681, 9228007, 9445477, 9690513, 9722592, 10377409 and 1346 more]; CDK2 [PMID 15996891, 16303314, 22322096, 23749302, 24670654, 24719451 and 2 more]; CSNK2A1 [PMID 12149249, 15818404, 18669648, 20071362, 20166139, 20363803 and 30 more]; GSK3A [PMID 15996891, 16303314, 22322096, 23142783]; IKBKE [PMID 8978681, 9228007, 9445477, 9690513, 9722592, 10377409 and 1346 more]; ILK [PMID 8978681, 9228007, 9445477, 9690513, 9722592, 9736715 and 1253 more]; LRRK2 [PMID 8978681, 9228007, 9445477, 9690513, 9722592, 10377409 and 1245 more]; MAPK4 [PMID 8978681, 9228007, 9445477, 9690513, 10400692, 10601311 and 495 more]; MAPKAPK2 [PMID 8978681, 9228007, 9445477, 9690513, 9722592, 10377409 and 1247 more]; MERTK [PMID 8978681, 9228007, 9445477, 9690513, 9722592, 10377409 and 1344 more]; MTOR [PMID 8978681, 9228007, 9445477, 9690513, 9722592, 10377409 and 1277 more]; PDPK1 [PMID 7637810, 8524413, 8617294, 8978681, 9065430, 9094314 and 1399 more]; PIK3CA [PMID 8524413, 8617294, 8978681, 9065430, 9108028, 9109420 and 540 more]; PIK3R1 [PMID 8524413, 8617294, 8978681, 9065430, 9108028, 9109420 and 1285 more]; PRKCA [PMID 8978681, 9228007, 9445477, 9690513, 9722592, 10377409 and 1346 more]; PRKCB [PMID 8978681, 9228007, 9445477, 9690513, 9722592, 10377409 and 1346 more]; PRKD1 [PMID 8978681, 9228007, 9445477, 9690513, 9722592, 10377409 and 1344 more]; PRKDC [PMID 8978681, 9228007, 9445477, 9690513, 9722592, 10377409 and 1352 more]; PTK2 [PMID 8978681, 9228007, 9445477, 9690513, 9722592, 10377409 and 1247 more]; PTK6 [PMID 15994200, 18283331, 20606012, 22322096, 38321204]; RET [PMID 15994200, 20606012, 22322096, 38321204]; TBK1 [PMID 8978681, 9228007, 9445477, 9690513, 9722592, 10377409 and 1344 more]; TNK2 [PMID 8978681, 9228007, 9445477, 9690513, 9722592, 10377409 and 1245 more]; TYRO3 [PMID 8978681, 9228007, 9445477, 9690513, 10400692, 10601311 and 495 more].
AKT1 has its state changed by AXL [PMID 1374684, 1381348, 2466336, 2833705, 7543144, 7624799 and 1461 more]; CDK1 [PMID 8978681, 9228007, 9445477, 9690513, 9722592, 10377409 and 1348 more]; CDK2 [PMID 13678960, 15996891, 16303314, 22322096, 23749302, 24670654 and 4 more]; CSNK2A1 [PMID 12149249, 15818404, 18669648, 20071362, 20166139, 20363803 and 31 more]; GSK3A [PMID 13678960, 15996891, 16303314, 22322096, 23142783]; IKBKE [PMID 8978681, 9228007, 9445477, 9690513, 9722592, 10377409 and 1347 more]; ILK [PMID 8978681, 9228007, 9445477, 9690513, 9722592, 9736715 and 1254 more]; MAPKAPK2 [PMID 8978681, 9228007, 9445477, 9690513, 9722592, 10377409 and 1248 more]; MTOR [PMID 8978681, 9228007, 9445477, 9690513, 9722592, 10377409 and 1279 more]; PDPK1 [PMID 7637810, 8524413, 8617294, 8978681, 9065430, 9094314 and 1405 more]; PIK3CA [PMID 1374684, 1381348, 1652056, 2466336, 2833705, 7543144 and 701 more]; PIK3R1 [PMID 1372019, 1374684, 1381348, 1652056, 2466336, 2833705 and 1447 more]; PRKCA [PMID 8978681, 9228007, 9445477, 9690513, 9722592, 10377409 and 1347 more]; PRKCB [PMID 8978681, 9228007, 9445477, 9690513, 9722592, 10377409 and 1347 more]; PTK2 [PMID 8978681, 9228007, 9445477, 9690513, 9722592, 10377409 and 1250 more]; PTK6 [PMID 15539407, 15994200, 18283331, 20606012, 22322096, 38321204].